GTF2I (Homo sapiens): relations recorded in PhosphoSitePlus

GTF2I has its phosphorylation controlled by BTK [PMID 9012831, 9837922, 11313464, 11373296, 11934902, 15664986 and 5 more]; JAK2 [PMID 9837922, 11313464, 11373296, 11934902, 15664986, 16314517 and 4 more]; MAPK1 [PMID 10648599]; MAPK3 [PMID 10648599]; PRKG1 [PMID 12082086, 16055503, 19651622, 20068231, 20736484, 20860994 and 11 more]; SRC [PMID 9837922, 11313464, 11373296, 11934902, 15664986, 16314517 and 4 more].